A tailoring enzyme of natural product biosynthesis.

Organism: Streptomyces sp. SF2575
Cluster: SF2575 (MIBiG BGC0000269)

Reaction 1: methylation. O-methylation of the tetracyclin intermediate
  CC1OC(c2ccc3c(c2O)C(=O)C2=C(O)[C@]4(O)C(=O)C(C(N)=O)=C(O)[C@H](O)[C@@H]4C[C@@H]2[C@@]3(C)O)CC(O)C1O => CO[C@@]1(C)c2ccc(C3CC(O)C(O)C(C)O3)c(O)c2C(=O)C2=C(O)[C@]3(O)C(=O)C(C(N)=O)=C(O)[C@H](O)[C@@H]3C[C@@H]21 [intermediate]
  reaction SMARTS: [#6:1]-[#6:2]1-[#6:38](-[#8:39])-[#6:36](-[#8:37])-[#6:35]-[#6:4](-[#6:5]2:[#6:10](-[#8:11]):[#6:9]3-[#6:12](-[#6:14]4-[#6@@:31](-[#6@:32](-[#8:34])(/[#6:33])-[#6:8]:3:[#6:7]:[#6:6]:2)/[#6:30]/[#6@@:29]2-[#6@:17](-[#6:19](-[#6:21](=[#6:25](-[#6@@:27]-2/[#8:28])-[#8:26])-[#6:22](=[#8:24])-[#7:23])=[#8:20])(\[#8:18])-[#6:15]=4-[#8:16])=[#8:13])-[#8:3]-1>>[#6]-[#8:34]-[#6@@:32]1(-[#6@@:31]2-[#6:14](=[#6:15](-[#6@:17]3(-[#6@@:29](/[#6:30]/2)-[#6@@:27](/[#8:28])-[#6:25](-[#8:26])=[#6:21](-[#6:22](=[#8:24])-[#7:23])-[#6:19]-3=[#8:20])\[#8:18])-[#8:16])-[#6:12](=[#8:13])-[#6:9]2:[#6:8]-1:[#6:7]:[#6:6]:[#6:5](:[#6:10]:2-[#8:11])-[#6:4]1-[#8:3]-[#6:2](-[#6:1])-[#6:38](-[#8:39])-[#6:36](-[#8:37])-[#6:35]-1)/[#6:33]
  evidence: Knock-out studies; doi:10.1002/anie.201205426

References: doi:10.1002/anie.201205426

The enzyme is SsfM2, O-methyltransferase (MITE MITE0000021; uniprot D6MSW0, genpept ADE34498.1).